Pathway figure: Cholesterol auxotrophic lymphomas accumulate squalene, an antioxidant-like metabolite
Paper: Targeting extracellular nutrient dependencies of cancer cells. Javier Garcia-Bermudez, et al. Mol Metab. 2020 Mar;33:67-82. PMC7056928, F4
Candidate Homo sapiens genes, from OCR of the figure and alias matching: ALK, SQLE, LDLR, SLC7A11, GLS, FDFT1, SLC1A5, GPX4

Caption: Cholesterol auxotrophic lymphomas accumulate squalene, an antioxidant-like metabolite. A) ALK-positive anaplastic large cell lymphomas (ALK+ ALCLs) are unable to synthesize cholesterol upon the loss of expression of squalene monooxygenase (SQLE), which triggers the accumulation of the cholesterol intermediate squalene. As a consequence, in order to proliferate, these cancers depend on the uptake of cholesterol through the low-density lipoprotein receptor (LDLR). B) Mechanisms that prevent cellular lipid peroxidation. Certain mevalonate pathway intermediates, such as squalene or coenzyme Q, can protect cells from cell death triggered by the peroxidation of polyunsaturated fatty acids (PUFAs). Conversely, the functioning of glutathione peroxidase 4 (GPX4), the major enzyme involved in detoxification of lipid peroxides, depends on the availability of reduced glutathione (GSH) levels. GSH is synthesized from three amino acids: glycine, glutamate, and cysteine. Disruption of the uptake or utilization of these immediate precursors decreases GSH synthesis and depletes the antioxidant capacity of cells.
